# hulA

Organism: Aspergillus nidulans
Source: UbiBrowser, known E3 ligase substrates

E3 family: Other

Substrates (1):
- uapA: PMID 22199232
